Pathway figure: Polyamine biosynthetic pathway with special reference to plants
Paper: Recent Advances in Polyamine Metabolism and Abiotic Stress Tolerance. Parimalan Rangan, et al. Biomed Res Int. 2014;2014:239621. PMC4124767, F1

Caption: Polyamine biosynthetic pathway with special reference to plants. ADC: arginine decarboxylase (EC 4.1.1.9); AdoMetDC: S-adenosylmethionine decarboxylase (EC 4.1.4.50); AIH: agmatine iminohydrolase (EC 3.5.3.12); CPA: N-carbamoylputrescine amidohydrolase (EC 3.5.1.53); MAT: S-adenosylmethionine synthetase or methionine adenosyltransferase (EC 2.5.1.6); ODC: ornithine decarboxylase (EC 4.1.1.17); SPDS: spermidine synthase (EC 2.5.1.16); SPMS: spermine synthase (EC 2.5.1.22); and TSPMS: thermospermine synthase (EC 2.5.1.79).
